RHEA:28014: thiocyanate methyltransferase

Enzyme classification: EC 2.1.1.n4, thiocyanate methyltransferase
Equation: thiocyanate + S-adenosyl-L-methionine = methyl thiocyanate + S-adenosyl-L-homocysteine
Participants:
- thiocyanate: CHEBI:18022; formula CNS, charge -1; SMILES N#C[S-]
- S-adenosyl-L-methionine [S-adenosyl-L-methionine zwitterion]: CHEBI:59789; formula C15H23N6O5S, charge 1; SMILES C[S+](CC[C@H]([NH3+])C(=O)[O-])C[C@H]1O[C@@H](n2cnc3c(N)ncnc32)[C@H](O)[C@@H]1O
- methyl thiocyanate: CHEBI:61112; formula C2H3NS, charge 0; SMILES CSC#N
- S-adenosyl-L-homocysteine [S-adenosyl-L-homocysteine zwitterion]: CHEBI:57856; formula C14H20N6O5S, charge 0; SMILES Nc1ncnc2c1ncn2[C@@H]1O[C@H](CSCC[C@H]([NH3+])C(=O)[O-])[C@@H](O)[C@H]1O
Reaction SMILES (left to right): N#C[S-].C[S+](CC[C@H]([NH3+])C(=O)[O-])C[C@H]1O[C@@H](N2C=NC3=C2N=CN=C3N)[C@H](O)[C@@H]1O>>CSC#N.NC1=NC=NC2=C1N=CN2[C@@H]1O[C@H](CSCC[C@H]([NH3+])C(=O)[O-])[C@@H](O)[C@H]1O
Status: approved, chemically balanced.
Gene Ontology function: GO:0102215 thiocyanate methyltransferase activity
Cross-references: MetaCyc RXN-12189

Enzymes curated in Swiss-Prot (3 proteins, 2 organisms):
- Arabidopsis thaliana (Mouse-ear cress): HOL1, Thiocyanate methyltransferase 1 (Q0WP12; experimental; PMID:19419967)
- Brassica oleracea (Wild cabbage): TMT1, Thiocyanate methyltransferase 1 (Q93V78; experimental; PMID:12369626); TMT2, Probable thiocyanate methyltransferase 2 (Q93XC4)

Literature: PMID:19419967, PMID:10933880, PMID:12369626
